# N(beta)-epoxysuccinamoyl-DAP:L-valine ligase (ADP-forming)
KEGG reaction R10941

[Equation]
ATP + N(beta)-Epoxysuccinamoyl-DAP + L-Valine <=> ADP + Orthophosphate + N(beta)-Epoxysuccinamoyl-DAP-Val

[Compounds]
ATP (C00002, C10H16N5O13P3)
ADP (C00008, C10H15N5O10P2)
Orthophosphate (C00009, H3PO4)
L-Valine (C00183, C5H11NO2)
N(beta)-Epoxysuccinamoyl-DAP-Val (C20965, C12H20N4O6)
N(beta)-Epoxysuccinamoyl-DAP (C20967, C7H11N3O5)

[Substrate-product pairs]
L-Valine / N(beta)-Epoxysuccinamoyl-DAP-Val (RC00064)
N(beta)-Epoxysuccinamoyl-DAP-Val / N(beta)-Epoxysuccinamoyl-DAP (RC00141)

[Enzymes]
dapdiamide synthase (EC 6.3.2.47)

[Orthologs]
dapdiamide synthase (ddaF, K22114)

[Cross-references]
RHEA: 45083
